Pathway figure: Heritability of Behaviors Associated With the Host Gut Microbiota
Paper: The Heritability of Behaviors Associated With the Host Gut Microbiota. Marcia Manterola, et al. Front Immunol. 2021;12:658551. PMC8155505, F2
Candidate Caenorhabditis elegans genes, from OCR of the figure and alias matching: daf-7, rde-4, prg-1, rme-2, F08F1.3, sid-2, sid-1

Caption: Small RNAs regulate transgenerational inheritance of behaviors triggered by previous microbial experience in C. elegans. Neuron to-gut to-germline signaling is essential to induce the transmission of the memory of previous microbial encounters. Sensory neurons perceive bacterial metabolites through GPCRs, modulating the DAF-7/TFG-β signaling pathway. Neuronal RDE-4 is necessary for sRNA production involved in transgenerational control of behavior. Neuronal sRNAs (blue) are transferred into germ cells through the dsRNA transporter SID-1 to induce transgenerational silencing. It is still unknown how these neuronally-derived sRNAs are secreted into the worms’ body. Sensory neurons (light blue) and neurons adjacent to the intestine (enteric; purple) control intestinal immunity against pathogens. Whether intestinal responses triggered by bacteria drive sRNAs changes is not known. Bacterial (pink) and host (black) sRNAs are transported from the lumen to the intestine through SID-2 and systemically through SID-1. RME-2 mediates the endocytosis of sRNAs from the worms’ cavity to oocytes. The RNAi machinery amplifies sRNAs causing transgenerational silencing. In the germline, the Piwi protein PRG-1, the RNA helicase RRF-1, and the nuclear Argonaute HDRE-1 are essential for driving transgenerational changes by epigenetic modulation. The transmission of epigenetic information between intestine and germ cells is mediated by the transcriptional regulation of F08F1.3. Mechanical changes in the intestine triggered by bacterial colonization may induce intergenerational histone acetylation in the germline.
